Functional modes of secreted (viral) microRNAs (miRNAs)
Extracellular RNA in viral–host interactions: Thinking outside the cell. Sarah Ressel, et al. Wiley Interdiscip Rev RNA. 2019 Jul-Aug;10(4):e1535. PMC6617787, F2

Functional modes of secreted (viral) microRNAs (miRNAs). Host‐ and viral‐encoded miRNAs which are transcribed in the nucleus and processed in the nucleus and cytoplasm can be exported from the cell in extracellular vesicles (EVs). Export pathways involve multivesicular endosomes (MVEs) or budding from the plasma membrane. Viral miRNAs when transferred to recipient cells can promote/inhibit infection by regulating gene transcripts. Examples are shown involving viral miRNA transfer to dendritic cells (DCs) or macrophages (MΦ) that can lead to chronic inflammation through the activation of toll‐like receptors (TLRs). Host miRNAs transmitted from infected to uninfected cells can either enhance or suppress viral infections and/or contribute to chronic inflammation. Antiviral immune responses can be suppressed by host miRNAs that target the interferon (IFN) pathway in epithelial cells (Epi) or through inhibition of macrophage activation. On the other hand, host miRNAs can activate the IFN response by suppressing negative regulators of the retinoic acid‐inducible gene I (RIG‐I). Other mechanisms of host defense include the activation of autophagy

Possible Homo sapiens genes, matched automatically to the figure's text: TLR8, TLR7, IFNA1, IL12A, IL12B, TFPI
